LEU3 (SGD:S000004443)
Organism: Saccharomyces cerevisiae S288C
Type: Gene Ontology causal activity model

Annotated activities:
- LEU3 has DNA-binding transcription activator activity, RNA polymerase II-specific [direct assay: PMID 1439822]
- LEU3 has DNA-binding transcription repressor activity, RNA polymerase II-specific [direct assay: PMID 1439822]
- LEU3 acts in positive regulation of L-leucine biosynthetic process [mutant phenotype: PMID 2823102]
- LEU3 acts in positive regulation of transcription by RNA polymerase II [mutant phenotype: PMID 2823102]
- LEU3 acts in negative regulation of transcription by RNA polymerase II [direct assay: PMID 1439822]
- LEU3 has sequence-specific DNA binding [high throughput direct assay: PMID 19111667]
- LEU3 has zinc ion binding [automatically integrated combinatorial: PMID 30358795]
Other statements:
- LEU3 (located in nucleus) [direct assay: PMID 7623798]